hsa-miR-505-5p
Homo sapiens, DIANA-TarBase

Experimentally supported targets (126):
- AARS1 (alanyl-tRNA synthetase 1)
- ABI2 (abl interactor 2)
- ACO2 (aconitase 2)
- AMBRA1 (autophagy and beclin 1 regulator 1)
- ANPEP (alanyl aminopeptidase, membrane)
- AP1G1 (adaptor related protein complex 1 subunit gamma 1)
- ATP13A3 (ATPase 13A3)
- ATP5F1B (ATP synthase F1 subunit beta)
- BAZ1B (bromodomain adjacent to zinc finger domain 1B)
- BLOC1S5-TXNDC5 (BLOC1S5-TXNDC5 readthrough (NMD candidate))
- BTG1 (BTG anti-proliferation factor 1)
- CAD (carbamoyl-phosphate synthetase 2, aspartate transcarbamylase, and dihydroorotase)
- CD276 (CD276 molecule)
- CD74 (CD74 molecule)
- CDC42EP3 (CDC42 effector protein 3)
- CDCP1 (CUB domain containing protein 1)
- CDKN1A (cyclin dependent kinase inhibitor 1A)
- CHAC1 (ChaC glutathione specific gamma-glutamylcyclotransferase 1)
- CITED2 (Cbp/p300 interacting transactivator with ED-rich tail 2)
- CLIP2 (CAP-Gly domain containing linker protein 2)
- CNN2 (calponin 2)
- CNOT1 (CCR4-NOT transcription complex subunit 1)
- COMMD10 (COMM domain containing 10)
- CREG1 (cellular repressor of E1A stimulated genes 1)
- CSNK1A1 (casein kinase 1 alpha 1)
- CSNK1D (casein kinase 1 delta)
- CSPP1 (centrosome and spindle pole associated protein 1)
- CTSC (cathepsin C)
- CTSZ (cathepsin Z)
- DCTN4 (dynactin subunit 4)
- DDX27 (DEAD-box helicase 27)
- DSP (desmoplakin)
- DUSP5 (dual specificity phosphatase 5)
- EFNA3 (ephrin A3)
- EGR1 (early growth response 1)
- EIF4E (eukaryotic translation initiation factor 4E)
- ELAVL1 (ELAV like RNA binding protein 1)
- EVC (EvC ciliary complex subunit 1)
- FBXW4 (F-box and WD repeat domain containing 4)
- GAPVD1 (GTPase activating protein and VPS9 domains 1)
- GNG5 (G protein subunit gamma 5)
- H1-2 (H1.2 linker histone, cluster member)
- H2BC21 (H2B clustered histone 21)
- HBP1 (HMG-box transcription factor 1)
- HCN2 (hyperpolarization activated cyclic nucleotide gated potassium and sodium channel 2)
- HLA-B (major histocompatibility complex, class I, B)
- HMGA1 (high mobility group AT-hook 1)
- HNRNPA0 (heterogeneous nuclear ribonucleoprotein A0)
- HSP90AB1 (heat shock protein 90 alpha family class B member 1)
- KAT8 (lysine acetyltransferase 8)
- KCTD2 (potassium channel tetramerization domain containing 2)
- KIF5C (kinesin family member 5C)
- KMT2B (lysine methyltransferase 2B)
- LENG8 (leukocyte receptor cluster member 8)
- LPAR1 (lysophosphatidic acid receptor 1)
- LRP1 (LDL receptor related protein 1)
- LRRC18 (leucine rich repeat containing 18)
- LZTR1 (leucine zipper like post translational regulator 1)
- MAGED1 (MAGE family member D1)
- MAP4 (microtubule associated protein 4)
- MICAL2 (microtubule associated monooxygenase, calponin and LIM domain containing 2)
- MME (membrane metalloendopeptidase)
- MOCS3 (molybdenum cofactor synthesis 3)
- MORF4L1 (mortality factor 4 like 1)
- MRPL10 (mitochondrial ribosomal protein L10)
- MYADM (myeloid associated differentiation marker)
- NCOR2 (nuclear receptor corepressor 2)
- NOTCH2 (notch receptor 2)
- NOTCH3 (notch receptor 3)
- NREP (neuronal regeneration related protein)
- NUCKS1 (nuclear casein kinase and cyclin dependent kinase substrate 1)
- ODF2 (outer dense fiber of sperm tails 2)
- PABPN1 (poly(A) binding protein nuclear 1)
- PAFAH1B2 (platelet activating factor acetylhydrolase 1b catalytic subunit 2)
- PAPSS2 (3'-phosphoadenosine 5'-phosphosulfate synthase 2)
- PCBP2 (poly(rC) binding protein 2)
- PCNP (PEST proteolytic signal containing nuclear protein)
- PDK2 (pyruvate dehydrogenase kinase 2)
- PGAM1 (phosphoglycerate mutase 1)
- PGK1 (phosphoglycerate kinase 1)
- PHLDB2 (pleckstrin homology like domain family B member 2)
- PIAS3 (protein inhibitor of activated STAT 3)
- PINK1 (PTEN induced kinase 1)
- PPFIA4 (PPFI scaffold protein A4)
- PPP5C (protein phosphatase 5 catalytic subunit)
- PRDX6 (peroxiredoxin 6)
- PRKCI (protein kinase C iota)
- PRMT2IP (PRMT2 interacting protein)
- PRSS16 (serine protease 16)
- QSER1 (glutamine and serine rich 1)
- RAB7A (RAB7A, member RAS oncogene family)
- RANBP2 (RAN binding protein 2)
- RARG (retinoic acid receptor gamma)
- RHEBL1 (RHEB like 1)
- RNF11 (ring finger protein 11)
- RNF169 (ring finger protein 169)
- SATB2 (SATB homeobox 2)
- SERINC5 (serine incorporator 5)
- SLC16A13 (solute carrier family 16 member 13)
- SLC26A2 (solute carrier family 26 member 2)
- SLC35A4 (solute carrier family 35 member A4)
- SNRNP40 (small nuclear ribonucleoprotein U5 subunit 40)
- SPAG9 (sperm associated antigen 9)
- SRRM2 (serine/arginine repetitive matrix 2)
- SSR3 (signal sequence receptor subunit 3)
- STK39 (serine/threonine kinase 39)
- STT3B (STT3 oligosaccharyltransferase complex catalytic subunit B)
- TMBIM6 (transmembrane BAX inhibitor motif containing 6)
- TMEM116 (transmembrane protein 116)
- TMEM9B (TMEM9 domain family member B)
- TMPPE (transmembrane protein with metallophosphoesterase domain)
- TNFAIP1 (TNF alpha induced protein 1)
- TNPO2 (transportin 2)
- TOP2A (DNA topoisomerase II alpha)
- TPD52L2 (TPD52 like 2)
- TRIM25 (tripartite motif containing 25)
- TRIM28 (tripartite motif containing 28)
- TXNRD1 (thioredoxin reductase 1)
- UBE4A (ubiquitination factor E4A)
- UNC13D (unc-13 homolog D)
- URB2 (URB2 ribosome biogenesis homolog)
- USP14 (ubiquitin specific peptidase 14)
- USP22 (ubiquitin specific peptidase 22)
- XRCC5 (X-ray repair cross complementing 5)
- YBX1 (Y-box binding protein 1)
- ZCCHC8 (zinc finger CCHC-type containing 8)
